Organism: Saccharomyces cerevisiae S288C
EC: 2.5.1.16

Reactions catalysed
Putrescine + S-Adenosylmethioninamine => Hydrogen Ion + 5'-Methylthioadenosine + Spermidine

Enzyme or complex: spermidine synthase (SPE3, UniProt Q12074)